Possible Homo sapiens genes, matched automatically to the figure's text: JAK1, STAT2, IFNR, TRAF3, STAT1, IRF3, CREBBP, IRF7

Caption: HSV proteins modulate key steps in interferon-related pathways. HSV proteins inhibit interferon-related pathways. Engagement of Toll-like receptors (TLRs) by viral determinants leads to the activation of transcription factors that induce the expression of type-I IFNs. (A) The HSV ICP0 protein can block IRF7 activation by hampering its phosphorylation and consequently inhibit its translocation to the nucleus. (B) Additionally, UL36 inhibits the ubiquitination of TRAF3 which is required for positive downstream signaling and activation of the transcription factors NF-κB and IRF3. (C) HSV proteins US3 and ICP0 can interfere with IRF3 activation at this stage, thus blocking this signaling pathway that otherwise would lead to type-I IFN expression. (D) Furthermore, VP16 inhibits the formation of the IRF3-CREBBP/p300 complex hampering signaling events that would lead to IFN-I expression. (E) Upon IFN-I engagement, IFNR on the cell surface elicits intracellular signaling cascades mediated by STAT1, STAT2, and JAK1. However, the viral protein ICP27 interferes with STAT1 activation and the viral protein VHS hampers STAT2- and JAK1-related signaling pathways that otherwise would induce the expression of ISGs, which elicit antiviral effects. Black lines show cellular processes. Red lines show processes modulated by HSVs.
Paper: Herpes Simplex Virus Evasion of Early Host Antiviral Responses. Eduardo I. Tognarelli, et al. Front Cell Infect Microbiol. 2019;9:127. PMC6503643, F4
Pathway figure: HSV proteins modulate key steps in interferon-related pathways
